PKA-mediated phosphorylation of key metabolic factors
Signed pathway graph from Reactome. Organism: Homo sapiens.

ATP activates or gives rise to (+) pPF2K-Pase complex; MLXIPL; ADP
MLXIPL activates or gives rise to (+) MLXIPL; ADP
D-Fructose 2,6-bisphosphate activates or gives rise to (+) Neuberg ester; phosphate
H2O activates or gives rise to (+) Neuberg ester; phosphate
PF2K-Pase1 homodimer activates or gives rise to (+) ADP; pPF2K-Pase complex
PKA catalytic subunit activates or gives rise to (+) pPF2K-Pase complex; ADP; PKA catalytic subunit
pPF2K-Pase complex activates or gives rise to (+) phosphate

Genes (1): MLXIPL